# anhydro-N-acetylmuramoyl-L-alanine amidase (N-acetylmuramoyl-L-alanine amidase AmiD, amiD, UniProt P75820)

Organism: Escherichia coli K-12
EC: 3.5.1.28

## Function
Involved in N-acetylmuramoyl-L-alanine amidase activity. Hydrolyzes the link between N-acetylmuramoyl residues and L-amino acid residues in certain cell-wall glycopeptides.

## Reactions catalysed
GlcNAc-1,6-anhMurNAc-L-Ala-?-D-Glu-DAP-D-Ala + Water => N-acetyl-β-D-glucosamine(anhydrous)-N-acetylmuramate + L-Ala-γ-D-Glu-DAP-D-Ala